purine nucleobases degradation II (anaerobic)

Organisms with evidence: Clostridium, Clostridium cylindrosporum, Gottschalkia acidurici
Source: MetaCyc
The source copy stores no step order; order and directions below are inferred from shared metabolites.

Identifier: PWY-5497
Synonyms: purine fermentation
Pathway class: Fermentation; Purine Nucleotide Degradation
Expected taxonomic range: Bacillota
References: PMID 16560499, 13366899, 13848074, 13907490, 119132, 13367024, 13278327, 13278326, 13278325, 13278324, 16589398, 13745382, 6477034, 14285511, 4383631, 6016330, 786256

Summary:
General Background

The anaerobic fermentation of purines was first observed in the organisms Gottschalkia acidurici and Clostridium cylindrosporum in 1942 [PMID 16560499]. These organisms can utilize only a small number of purine derivatives including purine, 8-hydroxypurine, 6,8-dihydroxypurine, hypoxanthine, guanine and xanthine under anaerobic conditions as carbon, nitrogen, and energy sources, and are unable to ferment any other organic compounds. The purines urate, guanine and xanthine are readily decomposed by these organisms, while growth on hypoxanthine is appreciably slower, and adenine does not support growth at all [PMID 16560499]. The slow growth on hypoxanthine was explained upon the characterization of the enzyme xanthine dehydrogenase from Clostridium cylindrosporum. The enzyme was shown to catalyze not only the reversible conversion of urate to xanthine, but also the oxidation of most other substrates, sometimes requiring multiple steps, eventually converging at xanthine. While the enzyme is able to oxidize hypoxanthine to xanthine, this reaction proceeded very slowly [PMID 13278325].

The products of this fermentation were identified as ammonia, CO2 and acetate. Early studies using tracer experiments revealed that glycine, formate and L-serine were intermediates of the pathway [PMID 16589398, 13278324, 13366899].

Work by Rabinowitz and coworkers helped discover many of the intermediates of this pathway. The intermediates 4-amino-5-imidazole carboxylate and 4-aminoimidazole were discovered first [PMID 13278326], followed by 4-ureido-5-imidazole carboxylate [PMID 13278327] and N-formimino-glycine [PMID 13367024].

The next step of the pathway is the transfer of a formimino group from N-formimino-glycine to tetrahydropteroyl mono-L-glutamate, generating glycine and a 5-formiminotetrahydrofolate. The discovery of this step eventually lead Rabinowitz to focus on folate metabolism, leading to significant progress in the understanding of that field.

Deciphering the later steps of the pathway was more complex. Formate is generated via the intermediates 5,10-methenyltetrahydrofolate mono-L-glutamate and 10-formyl-tetrahydrofolate mono-L-glutamate, by the enzymes formimidoyltetrahydrofolate cyclodeaminase (EC 4.3.1.4), methenyltetrahydrofolate cyclohydrolase (EC 3.5.4.9) and formate--tetrahydrofolate ligase (EC 6.3.4.3) [PMID 13907490]. Formate is then converted to CO2 by an NAD-dependent formate dehydrogenase.

Acetate is generated from pyruvate as described below.

Rresearch conducted about two decades after the intial characterization of the pathway has shown that several branches of this pathway are modified when the cells are supplied with selenium, due to the activation of certain L-selenocysteine-containing enzymes. While in the pathway described here purines are oxidized largly via urate by the enzyme xanthine dehydrogenase, in selenium-supplemented cells a second enzyme, purine hydroxylase, oxidizes purines directly to xanthine. In addition, a selenium-dependent glycine reductase reduces glycine directly to acetyl phosphate, bypassing the branch of the pathway described below. The selenium-dependent pathway is described in purine nucleobases degradation I (anaerobic).

About This Pathway

Early studies showed that one of the carbons in the acetate that is produced originates from glycine, while the other carbon originates from carbon C5 of urate [PMID 13278324]. In addition, pyruvate and L-serine were also shown to be intermediates in the pathway [PMID 16589398, 6477034]. A preliminary suggestion for a pathway that accomodates all of these observations has been suggested in 1956 [PMID 13366899], followed by a more refined model in 1961 [PMID 13745382]. As mentioned above, the splitting of N-formimino-glycine generates a glycine molecule and a formimino group that is transferred to tetrahydropteroyl mono-L-glutamate, forming a 5-formiminotetrahydrofolate [PMID 14285511]. According to the model, a 5-formiminotetrahydrofolate is converted to 5,10-methenyltetrahydrofolate mono-L-glutamate [PMID 6016330] and then to 5,10-methylenetetrahydropteroyl mono-L-glutamate [PMID 4383631]. The later transfers the C1 group to the glycine molecule formed earlier, releasing the folate cofactor and generating L-serine [PMID 119132]. L-serine is then split into ammonia and pyruvate [PMID 13848074], which is converted to acetate via acetyl-CoA and acetyl phosphate [PMID 13745382]. this last step, catalyzed by acetate kinase, probably represents the major energy-yielding reaction during purine fermentation by these organisms.

Steps:
1. purine + H2O + NAD+ => 8-hydroxypurine + NADH + H+ (EC 1.17.1.4; RXN-8753)
   enzyme: purine hydroxylase, gene not recorded
2. 8-hydroxypurine + H2O + NAD+ => 6,8-dihydroxypurine + NADH + H+ (RXN-8754)
   enzyme: 8-hydroxypurine hydroxylase, gene not recorded
3. hypoxanthine + H2O + NAD+ <=> 6,8-dihydroxypurine + NADH + H+ (EC 1.17.1.4; RXN-8751)
   enzyme: hypoxanthine hydroxylase, gene not recorded
4. 6,8-dihydroxypurine + H2O + NAD+ => urate + NADH + H+ (EC 1.17.1.4; RXN-8752)
   enzyme: 6,8-dihydroxypurine hydroxylase, gene not recorded (protein xanthine dehydrogenase subunit)
   follows step 2
5. urate + NADH + H+ <=> xanthine + NAD+ + H2O (EC 1.17.1.4; RXN0-901)
   enzyme: xanthine dehydrogenase [Arabidopsis thaliana], encoded by XDH1 (At4g34890); inhibited by potassium cyanide, allopurinol, p-hydroxymercuribenzoate
   enzyme: xanthine dehydrogenase [Homo sapiens], encoded by XDH (P47989), XDH
   enzyme: xanthine:NAD+ oxidoreductase, gene not recorded (protein xanthine dehydrogenase subunit); cofactors: Se0, FAD, MoO2-molybdopterin cofactor, Fe3+
   enzyme: xanthine dehydrogenase [Rattus norvegicus], encoded by Xdh (P22985); cofactors: a [2Fe-2S] iron-sulfur cluster, MoO2-molybdopterin cofactor, FAD
   enzyme: xanthine dehydrogenase, gene not recorded; cofactors: FMN, Mo2+
   enzyme: xanthine dehydrogenase [Mus musculus], encoded by Xdh (Q00519)
   enzyme: xanthine dehydrogenase, gene not recorded (protein xanthine dehydrogenase α subunit + xanthine dehydrogenase β subunit + xanthine dehydrogenase γ subunit); cofactors: Se0, FAD, an iron-sulfur cluster, MoO2-molybdopterin cofactor; inhibited by hydrogen cyanide
   enzyme: xanthine dehydrogenase, gene not recorded
   enzyme: xanthine:NAD+ oxidoreductase [Escherichia coli], encoded by xdhA (b2866) + xdhB (b2867) + xdhC (b2868); cofactors: cytidylyl molybdenum cofactor
6. H+ + H2O + guanine => ammonium + xanthine (EC 3.5.4.3; GUANINE-DEAMINASE-RXN)
   enzyme: guanine deaminase [Escherichia coli], encoded by guaD (b2883); cofactors: Zn2+; inhibited by o-phenanthroline; located in cytosol
   enzyme: guanine deaminase, gene not recorded
   enzyme: guanine deaminase [Drosophila melanogaster], encoded by DhpD (CG18143); inhibited by guanosine, adenine, lumazine, allopurinol, fluoride, p-chloromercuribenzoate, adenosine
   enzyme: guanine deaminase [Homo sapiens], encoded by GDA (Q9Y2T3); cofactors: Zn2+; activated by Mn2+; inhibited by 5-amino-4-imidazolecarboxyamide (competitive), p-hydroxymercuribenzoate (noncompetitive)
   enzyme: guanine deaminase, gene not recorded; inhibited by Zn2+
7. xanthine + H2O => H+ + 5-ureidoimidazole-4-carboxylate (R127-RXN)
   enzyme: xanthine amidohydrolase, gene not recorded
   follows step 5
8. 5-ureidoimidazole-4-carboxylate + H2O + 2 H+ => 5-aminoimidazole-4-carboxylate + CO2 + ammonium (EC 3.5.1.-; R128-RXN)
   enzyme: 4-ureido-5-imidazolecarboxylate amidohydrolase, gene not recorded; activated by Fe2+ (allosteric), Mn2+ (allosteric)
9. 5-aminoimidazole-4-carboxylate => 4-aminoimidazole + CO2 (R62-RXN)
   enzyme: 4-aminoimidazolecarboxylate decarboxylase, gene not recorded
10. 4-aminoimidazole + H2O + H+ => ammonium + 3,5-dihydro-4H-imidazol-4-one (EC 3.5.4.8; R13-RXN)
   enzyme: 4-aminoimidazole deaminase, gene not recorded; activated by Fe2+ (allosteric)
11. 3,5-dihydro-4H-imidazol-4-one + H2O => N-formimino-glycine (EC 3.5.2.-; R63-RXN; spontaneous)
   enzyme: 4-imidazolonase, gene not recorded
12. L-serine + a tetrahydrofolate <=> glycine + a 5,10-methylenetetrahydrofolate + H2O (EC 2.1.2.1; GLYOHMETRANS-RXN)
   enzyme: serine hydroxymethyltransferase [Arabidopsis thaliana], encoded by SHM1 (At4g37930)
   enzyme: serine hydroxymethyltransferase [Saccharomyces cerevisiae], encoded by SHM2 (YLR058C), SHM1 (YBR263W)
   enzyme: 5,10-methylenetetrahydrofolate:glycine hydroxymethyltransferase, gene not recorded (protein serine hydroxymethyltransferase)
   enzyme: serine hydroxymethyltransferase, gene not recorded (protein serine hydroxymethyltransferase subunit); cofactors: a tetrahydrofolate; inhibited by glyoxylate, pyridoxal 5'-phosphate, Na+, K+, Ca2+
   enzyme: serine hydroxymethyltransferase [Homo sapiens], encoded by SHMT2 (P34897); located in mitochondrion
   enzyme: serine hydroxymethyltransferase [Mycoplasma pneumoniae], encoded by glyA (MPN_576); located in cytosol
   enzyme: serine hydroxymethyltransferase [Homo sapiens], encoded by SHMT1 (P34896); located in cytosol
   enzyme: serine hydroxymethyltransferase, gene not recorded
   enzyme: serine hydroxymethyltransferase [Hyphomicrobium methylovorum], encoded by glyA (P34895); cofactors: pyridoxal 5'-phosphate
   enzyme: 5,10-methylenetetrahydrofolate:glycine hydroxymethyltransferase [Escherichia coli], encoded by glyA (b2551); cofactors: pyridoxal 5'-phosphate; inhibited by methylmethanethiosulfonate, 5,5'-dithio-bis-2-nitrobenzoate, chloride (competitive), D-alanine; located in cytosol
   enzyme: serine hydroxymethyltransferase, gene not recorded; cofactors: pyridoxal 5'-phosphate; inhibited by pyridoxamine 5'-phosphate
   enzyme: serine hydroxymethyltransferase [Sinorhizobium meliloti], encoded by glyA1 (R01208); cofactors: pyridoxal 5'-phosphate
   enzyme: 5,10-methylenetetrahydrofolate:glycine hydroxymethyltransferase [Methylobacterium extorquens], encoded by glyA; located in cytosol
   follows step 16
13. a 5,10-methylenetetrahydrofolate + NADP+ <=> a 5,10-methenyltetrahydrofolate + NADPH (EC 1.5.1.5; METHYLENETHFDEHYDROG-NADP-RXN)
   enzyme: NADP-dependent methylenetetrahydrofolate dehydrogenase, gene not recorded (protein FolD)
   enzyme: methylenetetrahydrofolate dehydrogenase [Homo sapiens], encoded by MTHFD1 (P11586)
   enzyme: NADP+-dependent methylenetetrahydrofolate dehydrogenase [Moorella thermoacetica], encoded by folD (Moth_1516); inhibited by NAD+ (competitive)
   enzyme: methylenetetrahydrofolate dehydrogenase [Bacillus methanolicus], encoded by folD (I3EAB7)
   enzyme: methylenetetrahydrofolate dehydrogenase [Escherichia coli], encoded by folD (b0529); inhibited by 10-formyl-tetrahydrofolate mono-L-glutamate, ATP (competitive), tris, GTP, IMP, 2-mercaptoethanol; located in cytosol
   enzyme: methylenetetrahydrofolate dehydrogenase, gene not recorded (protein methylenetetrahydrofolate dehydrogenase subunit); inhibited by ATP
   enzyme: methylenetetrahydrofolate dehydrogenase [Mycoplasma pneumoniae], encoded by folD (MPN_017)
   enzyme: NADP-dependent methylene tetrahydrofolate dehydrogenase [Methylobacterium extorquens], encoded by mtdA (MexAM1_META1p1728)
   enzyme: 5,10-methylenetetrahydrofolate:NADP+ oxidoreductase, gene not recorded (protein CYC subunits)
   enzyme: methylenetetrahydrofolate dehydrogenase, encoded by folD
   enzyme: methylenetetrahydrofolate dehydrogenase [Pisum sativum], encoded by AF030516; located in cytosol
14. a 5-formiminotetrahydrofolate + 2 H+ <=> ammonium + a 5,10-methenyltetrahydrofolate (EC 4.3.1.4; 4.3.1.4-RXN)
   enzyme: formimidoyltetrahydrofolate cyclodeaminase, gene not recorded; inhibited by Zn2+, a tetrahydrofolate (competitive)
   enzyme: formimidoyltetrahydrofolate cyclodeaminase [Homo sapiens], encoded by FTCD (O95954)
   follows step 17
15. a 5,10-methenyltetrahydrofolate + H2O <=> an N10-formyltetrahydrofolate + H+ (EC 3.5.4.9; METHENYLTHFCYCLOHYDRO-RXN)
   enzyme: methenyltetrahydrofolate cyclohydrolase [Escherichia coli], encoded by folD (b0529); inhibited by 10-formyl-tetrahydrofolate mono-L-glutamate (competitive); located in cytosol
   enzyme: methenyltetrahydrofolate cyclohydrolase [Moorella thermoacetica], encoded by folD (Moth_1516)
   enzyme: methenyltetrahydrofolate cyclohydrolase [Homo sapiens], encoded by MTHFD2 (P13995); located in mitochondrion
   enzyme: methenyl tetrahydrofolate cyclohydrolase [Methylobacterium extorquens], encoded by fchA (MexAM1_META1p1729)
   enzyme: 5,10-methenyl-tetrahydropteroyl-[γ-Glu] 5-hydrolase (decyclizing), gene not recorded (protein CYC subunits); inhibited by 7,8-dihydrofolate monoglutamate (competitive)
   enzyme: methenyl tetrahydrofolate cyclohydrolase, gene not recorded (protein FolD)
   enzyme: methenyltetrahydrofolate cyclohydrolase [Bacillus methanolicus], encoded by folD (I3EAB7)
   enzyme: methenyltetrahydrofolate cyclohydrolase [Homo sapiens], encoded by MTHFD1 (P11586)
   enzyme: methenyltetrahydrofolate cyclohydrolase [Mycoplasma pneumoniae], encoded by folD (MPN_017)
   enzyme: 5,10-methenyltetrahydrofolate 5-hydrolase (decyclizing), gene not recorded (protein CYC subunits)
   enzyme: methenyltetrahydrofolate cyclohydrolase, encoded by folD
   enzyme: methenyltetrahydrofolate cyclohydrolase [Pisum sativum], encoded by AF030516; located in cytosol
   follows step 13
16. an N10-formyltetrahydrofolate + H2O => a tetrahydrofolate + formate + H+ (EC 3.5.1.10; FORMYLTHFDEFORMYL-RXN)
   enzyme: 10-formyltetrahydrofolate hydrolase [Homo sapiens], encoded by ALDH1L1 (O75891), ALDH1L2 (Q3SY69)
   enzyme: formyltetrahydrofolate deformylase [Escherichia coli], encoded by purU (b1232); activated by L-methionine; inhibited by glycine; located in cytosol
17. N-formimino-glycine + a tetrahydrofolate <=> a 5-formiminotetrahydrofolate + glycine (EC 2.1.2.4; GLYCINE-FORMIMINOTRANSFERASE-RXN)
   enzyme: glycine formimidoyltransferase, gene not recorded (protein glycine formimidoyltransferase subunit); inhibited by Zn2+ (competitive), Cu2+ (competitive), 2-hydroxy-2-deaminotetrahydrofolate (competitive), Mn2+ (competitive), Fe2+ (competitive)
   follows step 11
18. L-serine => 2-aminoprop-2-enoate + H2O (RXN-15125)
   enzyme: L-serine dehydratase [Homo sapiens], encoded by SDS (P20132), SDSL (Q96GA7)
   enzyme: L-serine dehydratase [Escherichia coli], encoded by tdcB (b3117), sdaA (b1814); located in cytosol
   enzyme: L-serine dehydratase [Corynebacterium sp.], encoded by sdaA (Q8NQ09)
   enzyme: L-serine dehydratase [Escherichia coli], encoded by tdcG (b4471), sdaB (b2797)
19. 2-aminoprop-2-enoate => 2-iminopropanoate (RXN-15124; spontaneous)
   enzyme: Cystine lyase CORI3 [Arabidopsis thaliana], encoded by CORI3 (At4g23600)
   enzyme: Cystathionine gamma-lyase [Homo sapiens], encoded by CTH (P32929)
   enzyme: Putative cystathionine beta-lyase [Saccharomyces cerevisiae], encoded by IRC7 (YFR055W); located in cytoplasm
   enzyme: Cystathionine beta-lyase [Saccharomyces cerevisiae], encoded by STR3 (YGL184C); located in peroxisomal membrane
   enzyme: Cysteine-S-conjugate beta-lyase [Corynebacterium striatum], encoded by metC (Q64HC5)
   enzyme: enzyme [Streptococcus anginosus], encoded by lcd (Q8L0M8)
   enzyme: Kynurenine--oxoglutarate transaminase 3 [Homo sapiens], encoded by CCBL2 (Q6YP21)
   enzyme: Kynurenine--oxoglutarate transaminase 1 [Homo sapiens], encoded by CCBL1 (Q16773)
   enzyme: Cystathionine beta-lyase, chloroplastic [Arabidopsis thaliana], encoded by CBL1 (At3g57050)
   enzyme: Cysteine synthase B [Escherichia coli], encoded by cysM (b2421); located in cytosol
   enzyme: Cysteine synthase A [Escherichia coli], encoded by cysK (b2414); located in cytosol
   enzyme: L-cysteate sulfo-lyase [Ruegeria pomeroyi], encoded by cuyA (SPOA0158)
   enzyme: L-cysteate sulfo-lyase [Roseovarius nubinhibens], encoded by cuyA (ISM_09626)
   enzyme: D-cysteine desulfhydrase [Escherichia coli], encoded by dcyD (b1919); located in cytosol
   enzyme: L-serine dehydratase/L-threonine deaminase [Homo sapiens], encoded by SDS (P20132)
   enzyme: Serine dehydratase-like [Homo sapiens], encoded by SDSL (Q96GA7)
   enzyme: L-threonine dehydratase catabolic TdcB [Escherichia coli], encoded by tdcB (b3117); located in cytosol
   enzyme: enzyme [Corynebacterium sp.], encoded by sdaA (Q8NQ09)
   enzyme: L-serine dehydratase TdcG [Escherichia coli], encoded by tdcG (b4471)
   enzyme: L-serine dehydratase 1 [Escherichia coli], encoded by sdaA (b1814); located in cytosol
   enzyme: L-serine dehydratase 2 [Escherichia coli], encoded by sdaB (b2797)
   enzyme: D-serine dehydratase [Escherichia coli], encoded by dsdA (b2366); located in cytosol
   enzyme: D-serine dehydratase [Gallus gallus], encoded by chDSD (A9CP13)
   enzyme: enzyme [Fusobacterium nucleatum], encoded by cdl (Q8L0X3)
   enzyme: Protein MalY [Escherichia coli], encoded by malY (b1622); located in cytosol
   enzyme: Cystathionine beta-lyase MetC [Escherichia coli], encoded by metC (b3008); located in cytosol
   enzyme: UPF0597 protein YhaM [Escherichia coli], encoded by cyuA (b4470); located in cytosol
   enzyme: Tryptophanase [Escherichia coli], encoded by tnaA (b3708); located in cytosol
20. 2-iminopropanoate + H2O => pyruvate + ammonium (EC 3.5.99.10; RXN-15127; spontaneous)
   enzyme: 2-iminopropanoate deaminase [Salmonella enterica], encoded by ridA (STM4458)
21. pyruvate + coenzyme A + 2 oxidized ferredoxin [iron-sulfur] cluster <=> acetyl-CoA + CO2 + 2 reduced ferredoxin [iron-sulfur] cluster + H+ (EC 1.2.7.1; PYRUFLAVREDUCT-RXN)
   enzyme: pyruvate:ferredoxin oxidoreductase [Sulfolobus tokodaii], encoded by ST2300 (P72578); cofactors: a [4Fe-4S] iron-sulfur cluster, thiamine diphosphate, Mg2+
   enzyme: pyruvate synthase [Methanothermobacter thermautotrophicus], encoded by porA (MTH_1739) + porB (MTH_1738) + porC (MTH_1740) + porD (MTH_1740.1); cofactors: a [4Fe-4S] iron-sulfur cluster
   enzyme: pyruvate:ferredoxin oxidoreductase, gene not recorded; cofactors: thiamine diphosphate
   enzyme: pyruvate synthase, gene not recorded
   enzyme: pyruvate:ferredoxin oxidoreductase, gene not recorded (protein α subunit + β subunit); cofactors: a [4Fe-4S] iron-sulfur cluster, thiamine diphosphate; inhibited by coenzyme A (competitive)
   enzyme: pyruvate-ferredoxin oxidoreductase, gene not recorded
   enzyme: pyruvate:ferredoxin oxidoreductase [Thermotoga maritima], encoded by porA (TM_0017) + porB (TM_0018) + porC (TM_0015) + porD (TM_0016); cofactors: a [2Fe-2S] iron-sulfur cluster, a [4Fe-4S] iron-sulfur cluster, thiamine diphosphate; inhibited by nitrite
   enzyme: pyruvate:ferredoxin oxidoreductase [Trichomonas vaginalis], encoded by pfoA (Q27088); cofactors: a [4Fe-4S] iron-sulfur cluster, thiamine diphosphate; inhibited by acetyl-CoA (competitive)
   enzyme: pyruvate synthase [Clostridium acetobutylicum], encoded by pfoA (Q97GY6); cofactors: thiamine diphosphate; inhibited by coenzyme A
   enzyme: pyruvate-ferredoxin oxidoreductase, gene not recorded (protein pyruvate-ferredoxin oxidoreductase subunit); cofactors: thiamine, an iron-sulfur cluster
   enzyme: pyruvate:ferredoxin oxidoreductase [Hydrogenobacter thermophilus], encoded by porA (Q9LBF9) + porB (Q9LBF8) + porG (Q9LBF7) + porD (Q9LBG0)
   enzyme: pyruvate ferredoxin oxidoreductase, gene not recorded (protein pyruvate ferredoxin oxidoreductase α subunit + pyruvate ferredoxin oxidoreductase β subunit + pyruvate ferredoxin oxidoreductase δ subunit + pyruvate ferredoxin oxidoreductase γ subunit)
   enzyme: pyruvate:ferredoxin oxidoreductase, gene not recorded
   enzyme: pyruvate synthase [Pyrococcus furiosus], encoded by porG, porD, porB, porA
   enzyme: pyruvate synthase [Hydrogenobacter thermophilus], encoded by porE
   enzyme: pyruvate synthase [Methanococcus maripaludis], encoded by porD, porC, porB, porA
   enzyme: pyruvate synthase [Chlamydomonas reinhardtii], encoded by PFR1
22. phosphate + acetyl-CoA <=> acetyl phosphate + coenzyme A (EC 2.3.1.8; PHOSACETYLTRANS-RXN)
   enzyme: phosphotransacetylase [Lactobacillus sanfranciscensis], encoded by pta (Q9F1X6)
   enzyme: phosphotransacetylase [Clostridium acetobutylicum], encoded by pta (CA_C1742); activated by K+, ammonium; inhibited by Na+
   enzyme: phosphate acetyltransferase [Escherichia coli], encoded by pta (b2297); activated by phosphoenolpyruvate, pyruvate; inhibited by NADH (noncompetitive), pyruvate, NADPH (noncompetitive), phosphoenolpyruvate, ATP (noncompetitive), ADP (noncompetitive); located in cytosol
   enzyme: phosphotransacetylase, gene not recorded; cofactors: K+; inhibited by phosphate, Na+, sulfate, arsenate
   enzyme: phosphate acetyltransferase [Mycoplasma pneumoniae], encoded by pta (MPN_428); located in cytosol
   enzyme: phosphotransacetylase, gene not recorded
   enzyme: phosphate acetyltransferase [Paracoccus denitrificans], encoded by pta (P39197)
   enzyme: phosphate acetyltransferase, gene not recorded
   enzyme: phosphate acetyltransferase [Roseovarius nubinhibens], encoded by pta (A3SR26)
   enzyme: phosphate acetyltransferase [Escherichia coli], encoded by eutD (b2458); activated by pyruvate; located in cytosol
   enzyme: phosphate acetyltransferase [Chlamydomonas reinhardtii], encoded by PAT2 (A8IZZ9); located in chloroplast
   enzyme: phosphate acetyltransferase [Thermotoga maritima], encoded by pta (TM_1130); activated by Mg2+, ammonium chloride; inhibited by ammonium sulfate; located in cytosol
   enzyme: phosphate acetyltransferase [Salmonella enterica], encoded by pduL (STM2047)
   enzyme: phosphate acetyltransferase [Clostridium kluyveri], encoded by pta (A5N801)
   enzyme: phosphate acetyltransferase [Methanosarcina thermophila], encoded by pta; located in plasma membrane
23. ADP + acetyl phosphate <=> ATP + acetate (EC 2.7.2.15, 2.7.2.1; ACETATEKIN-RXN)
   enzyme: acetate kinase [Salmonella enterica], encoded by eutP (STM2469), eutQ (STM2468)
   enzyme: acetate kinase, gene not recorded
   enzyme: acetate kinase [[Clostridium] sticklandii], encoded by ackA (E3PRH0)
   enzyme: acetate kinase [Escherichia coli], encoded by purT (b1849); located in cytosol
   enzyme: acetate kinase [Thermotoga maritima], encoded by ackA (TM_0274); cofactors: Mn2+; located in cytosol
   enzyme: acetate kinase [Clostridium acetobutylicum], encoded by ackA (CA_C1743); cofactors: Mn2+; inhibited by p-hydroxymercuribenzoate, Hg2+
   enzyme: acetate kinase, gene not recorded (protein Ack); cofactors: Mg2+; inhibited by phenylglyoxal, diethylpyrocarbonate
   enzyme: acetate kinase, gene not recorded; activated by Mg2+ (allosteric)
   enzyme: acetate kinase [Escherichia coli], encoded by ackA (b2296); cofactors: Mg2+; inhibited by p-chloromercuribenzoate; located in cytosol
   enzyme: acetate kinase [Chlamydomonas reinhardtii], encoded by ACK1 (A8J000); located in chloroplast
   enzyme: acetate kinase [Clostridium kluyveri], encoded by ackA (CKL_1391)
   enzyme: acetate kinase [Mycoplasma pneumoniae], encoded by ackA (MPN_533); located in cytosol
   enzyme: acetate kinase [Methanosarcina thermophila], encoded by ack
24. formate + NAD+ <=> CO2 + NADH (EC 1.17.1.9; 1.2.1.2-RXN)
   enzyme: NAD-dependent formate dehydrogenase [Moraxella sp.], encoded by fdh (O08375); inhibited by azide, hydrogen cyanide, Ag+, N-ethylmaleimide, Hg2+, 5,5'-dithio-bis-2-nitrobenzoate
   enzyme: formate dehydrogenase, gene not recorded (protein NAD-dependent formate dehydrogenase monomer); cofactors: FMN; inhibited by p-hydroxymercuribenzoate, NADH (competitive), nitrate (competitive), azide (competitive), hydrogen cyanide
   enzyme: NAD-dependent formate dehydrogenase, gene not recorded (protein NAD-dependent formate dehydrogenase subunit); cofactors: bis(guanylyl tungstenpterin) cofactor; activated by Se0; inhibited by EDTA, hydrogen cyanide, hν, oxygen
   enzyme: NAD-dependent formate dehydrogenase [Methylobacterium extorquens], encoded by fdh1A (Q8KTI7) + fdh1B (Q8KTI8); cofactors: bis(guanylyl tungstenpterin) cofactor, an iron-sulfur cluster, FMN; inhibited by azide
   enzyme: formate dehydrogenase [Candida boidinii], encoded by FDH1 (O13437)
   enzyme: NAD-dependent formate dehydrogenase, gene not recorded (protein NAD-dependent formate dehydrogenase α subunit + NAD-dependent formate dehydrogenase β subunit); cofactors: FMN, an iron-sulfur cluster
   enzyme: NAD+-dependent formate dehydrogenase [Methanococcus maripaludis], encoded by fdhB1 (MMP1297) + fdhA1 (MMP1298)
   enzyme: NAD-dependent formate dehydrogenase, gene not recorded (protein NAD-linked formate dehydrogenase δ subunit + NAD-linked formate dehydrogenase γ subunit + NAD-linked formate dehydrogenase β subunit + NAD-linked formate dehydrogenase α subunit); cofactors: bis(guanylyl molybdopterin) cofactor, a flavin, an iron-sulfur cluster; inhibited by chloride, nitrite, NADP+, azide, cyanate
   enzyme: formate dehydrogenase [Arabidopsis thaliana], encoded by FDH1 (At5g14780)

Genes (76): XDH1, XDH, Xdh, xdhA, xdhB, xdhC, guaD, DhpD, GDA, SHM1, SHM2, SHMT2, glyA, SHMT1, glyA1, MTHFD1, folD, mtdA, AF030516, FTCD, MTHFD2, fchA, ALDH1L1, purU, ALDH1L2, SDS, SDSL, tdcB, sdaA, tdcG, sdaB, CORI3, CTH, IRC7, STR3, metC, lcd, CCBL2, CCBL1, CBL1, cysM, cysK, cuyA, dcyD, dsdA, chDSD, cdl, malY, cyuA, tnaA, ridA, ST2300, porA, porB, porC, porD, pfoA, porG, porE, PFR1, pta, eutD, PAT2, pduL, eutP, ackA, purT, ACK1, eutQ, ack, fdh, fdh1A, fdh1B, FDH1, fdhB1, fdhA1
